Source: MetaCyc pathway diagram

Processes:
1. a purine ribonucleoside + arsenate => ribose-1-arsenate + a purine base
   catalysed by: PNP
2. ribose-1-arsenate + dihydrolipoate + H+ => (R)-lipoate + D-ribofuranose + arsenite
3. arsenate + H+ + a reduced glutaredoxin => an oxidized glutaredoxin + arsenite + H2O
   catalysed by: Cre07.g352550.t1.1; glutathione transferase, Ω class; Cre01.g024850.t1.2; cytoplasmic arsenate reductase (needs or is activated by glutathione) (inhibited by arsenite)
4. arsenite + SAM => SAH + methylarsonate + H+
   catalysed by: arsenic methyltransferase
5. 2 glutathione + methylarsonate => GSSG + methylarsonite
   catalysed by: glutathione transferase, Ω class (needs or is activated by glutathione) (inhibited by deoxycholate)
6. SAM + methylarsonite => SAH + cacodylate + 2 H+
   catalysed by: arsenic methyltransferase
7. A + H2O + dimethylarsinous acid => A(H2) + cacodylate + H+
   catalysed by: glutathione transferase, Ω class

Pathway name: arsenic detoxification (mammals)

Identifier: PWY-4202
